Organism: Salmonella enterica subsp. enterica serovar Paratyphi A str. ATCC 9150
Specific function: Translocates 4-amino-4-deoxy-L-arabinose-phosphoundecaprenol (alpha-L-Ara4N-phosphoundecaprenol) from the cytoplasmic to the periplasmic side of the inner membrane.
Domains: EamA (PF00892)

## Associated metabolites
Lipopolysaccharide

## Pathways
Cationic antimicrobial peptide (CAMP) resistance (map01503); lipopolysaccharide biosynthesis

## Gene Ontology
Biological process: lipid A biosynthetic process; lipopolysaccharide biosynthetic process
Cellular component: integral to plasma membrane
Molecular function: transmembrane transporter activity

## References
PMID 15531882

Protein: Probable 4-amino-4-deoxy-L-arabinose-phosphoundecaprenol flippase subunit ArnE (gene ARNE, UniProt Q5PNA9, HMDBP13771); also called L-Ara4N-phosphoundecaprenol flippase subunit ArnE, Undecaprenyl phosphate-aminoarabinose flippase subunit ArnE